# ynfM

Organism: Escherichia coli K-12 MG1655
Source: RegulonDB 14.5
Location: 1669699-1670952, forward strand
Promoter sequences: the transcription start is the capital letter

Genes in order:
1. ynfM (b1596): putative transporter YnfM

Transcription units:
- ynfM, from promoter ynfMp, start -27 from ynfM, sequence agattattaatatattagacagaacaattcgattttcctaccctatgtataagcctgatcTacaggcatatttagcaagga. Weak evidence.
